parapinopsina (ZFIN:ZDB-GENE-101129-1)
Organism: Danio rerio
Type: Gene Ontology causal activity model

Annotated activities:
- parapinopsina has G protein-coupled photoreceptor activity [direct assay: PMID 26492337]
- parapinopsina acts causally upstream of or within absorption of UV light [direct assay: PMID 26370232]